Class: transporter

Ligands:
- Approved drug: probenecid (inhibitor, inhibition, non-selective; pIC50 4.9; human; Inhibition of urate transport by human SCL22A6.; PMID 12472777)

Target: Organic anion transporter 1
Family: Organic anion transporters (OATs)
Genes: human SLC22A6; mouse Slc22a6; rat Slc22a6